C9orf3: innate immunity interactions
Curated in InnateDB. Organism: Homo sapiens.

- EGR1 interacts with C9orf3 (physical association; C9orf3 dna). chromatin immunoprecipitation assay, lymphocyte, chronic myeloid leukemia cell line, PMID 20690147